Pathway figure: Protein farnesylation is upregulated in Alzheimer’s human brains and neuron-specific suppression of farnesyltransferase mitigates pathogenic processes in Alzheimer’s model mice
Paper: Protein farnesylation is upregulated in Alzheimer’s human brains and neuron-specific suppression of farnesyltransferase mitigates pathogenic processes in Alzheimer’s model mice. Angela Jeong, et al. Acta Neuropathol Commun. 2021;9:129. PMC8314463, F11

Caption: Schematic illustration of FT upregulation pathways leading to AD and reversal by FT deletion or inhibition. Aberrant upregulation of FT/protein farnesylation increases the membrane association of farnesylated proteins, including Ras and Rheb, and their interactions with downstream effectors, leading to hyperactivation of mTORC1 signaling and AD. Deletion or inhibition of FT results in the reduced membrane association of Ras and Rheb and reverses the pathogenic activation of the signaling pathway
